MAPKAP1: innate immunity interactions
Curated in InnateDB. Organism: Homo sapiens.

- AKT1 interacts with MAPKAP1 (physical association). coimmunoprecipitation, kidney cell line, PMID 16962653; affinity chromatography technology, PMID 16962653; affinity chromatography technology, PMID 18566586; anti tag coimmunoprecipitation, PMID 24670654
- ATF2 physically interacts with MAPKAP1 (physical interaction). gst pull down, PMID 17054722; coimmunoprecipitation, kidney cell line, PMID 17054722
- CDC42EP1 physically interacts with MAPKAP1 (physical interaction). two hybrid pooling approach, PMID 16189514; two hybrid, PMID 16189514
- Complex of 3 interactors (physical association). coimmunoprecipitation, kidney cell line, PMID 17043309; anti tag coimmunoprecipitation, kidney cell line, PMID 17043309; coimmunoprecipitation, kidney cell line, PMID 17277771
- Complex of 4 interactors (phosphorylation reaction). protein kinase assay, epithelial cell, cervical cancer cell line, PMID 18566586; protein kinase assay, kidney cell line, PMID 16919458
- Complex of 4 interactors (physical association). coimmunoprecipitation, fibroblast, lung cell line, PMID 18614546
- Complex of 5 interactors (physical association). coimmunoprecipitation, kidney cell line, PMID 17461779
- IFNAR2 interacts with MAPKAP1 (physical association). coimmunoprecipitation, epithelial cell, cervical cancer cell line, PMID 18687895
- MAP3K2 interacts with MAPKAP1 (physical association). anti tag coimmunoprecipitation, kidney cell line, PMID 15988011
- MAPK14 physically interacts with MAPKAP1 (physical interaction). gst pull down, kidney cell line, PMID 17054722; anti tag coimmunoprecipitation, kidney cell line, PMID 17054722
- MAPK8 physically interacts with MAPKAP1 (physical interaction). anti tag coimmunoprecipitation, B cell, Burkitt lymphoma cell line, PMID 15722200; gst pull down, B cell, Burkitt lymphoma cell line, PMID 15722200; pull down, PMID 15722200
- MAPK9 physically interacts with MAPKAP1 (physical interaction). gst pull down, B cell, Burkitt lymphoma cell line, PMID 15722200
- MAPKAP1 interacts with MTOR (physical association). coimmunoprecipitation, kidney cell line, PMID 16962653; coimmunoprecipitation, kidney cell line, PMID 17461779; anti bait coimmunoprecipitation, epithelial cell, cervical cancer cell line, PMID 18030348; coimmunoprecipitation, epithelial cell, prostate adenocarcinoma cell, PMID 18566586; coimmunoprecipitation, kidney cell line, PMID 17277771; anti tag coimmunoprecipitation, kidney cell line, PMID 17277771; anti tag coimmunoprecipitation, kidney cell line, PMID 16919458; coimmunoprecipitation, epithelial cell, cervical cancer cell line, PMID 16919458; coimmunoprecipitation, epithelial cell, melanoma cell line, PMID 18570873; affinity chromatography technology, PMID 21045808; affinity chromatography technology, PMID 17461779; affinity chromatography technology, PMID 16962653; affinity chromatography technology, PMID 17043309; affinity chromatography technology, PMID 21177249; affinity chromatography technology, PMID 19875983; affinity chromatography technology, PMID 18505677; affinity chromatography technology, PMID 18030348; affinity chromatography technology, PMID 18570873; affinity chromatography technology, PMID 18566586
- MAPKAP1 interacts with TNFRSF1B (physical association). coimmunoprecipitation, epithelial cell, cervical cancer cell line, PMID 18687895
- MAPKAP1 interacts with TSC1 (physical association). anti tag coimmunoprecipitation, kidney cell line, PMID 18411301
- MLST8 interacts with MAPKAP1 (physical association). anti tag coimmunoprecipitation, kidney cell line, PMID 16919458
- PCBP2 interacts with MAPKAP1 (physical association). coimmunoprecipitation, epithelial cell, cervical cancer cell line, PMID 18687895
- PRR5 interacts with MAPKAP1 (physical association). anti tag coimmunoprecipitation, kidney cell line, PMID 17461779; coimmunoprecipitation, kidney cell line, PMID 17461779; affinity chromatography technology, PMID 17461779
- PRR5L interacts with MAPKAP1 (physical association). anti tag coimmunoprecipitation, kidney cell line, PMID 17461779; pull down, epithelial cell, cervical cancer cell line, PMID 18030348; affinity chromatography technology, PMID 18030348
- RICTOR interacts with MAPKAP1 (physical association). coimmunoprecipitation, epithelial cell, cervical cancer cell line, PMID 16962653; coimmunoprecipitation, kidney cell line, PMID 17461779; anti tag coimmunoprecipitation, kidney cell line, PMID 17461779; anti tag coimmunoprecipitation, kidney cell line, PMID 17599906; anti bait coimmunoprecipitation, epithelial cell, cervical cancer cell line, PMID 18030348; coimmunoprecipitation, epithelial cell, cervical cancer cell line, PMID 18030348; coimmunoprecipitation, kidney cell line, PMID 18925875; coimmunoprecipitation, epithelial cell, prostate adenocarcinoma cell, PMID 18566586; coimmunoprecipitation, fibroblast, lung cell line, PMID 18614546; coimmunoprecipitation, kidney cell line, PMID 16919458; anti tag coimmunoprecipitation, kidney cell line, PMID 16919458; two hybrid, PMID 18505677; affinity chromatography technology, PMID 20832730; affinity chromatography technology, PMID 17461779; affinity chromatography technology, PMID 21045808; affinity chromatography technology, PMID 16962653; affinity chromatography technology, PMID 17043309; affinity chromatography technology, PMID 21177249; affinity chromatography technology, PMID 18566587; affinity chromatography technology, PMID 19875983; affinity chromatography technology, PMID 18030348; affinity chromatography technology, PMID 18570873; affinity chromatography technology, PMID 18566586
- TNFRSF1A interacts with MAPKAP1 (physical association). coimmunoprecipitation, epithelial cell, cervical cancer cell line, PMID 18687895
- TSC2 interacts with MAPKAP1 (physical association). anti tag coimmunoprecipitation, kidney cell line, PMID 18411301